Tumor microenvironment pathways: Cross regulation in breast cancer metastasis
Tumor microenvironment pathways: Cross regulation in breast cancer metastasis. Rama Rao Malla, et al. Genes Dis. 2022 Mar;9(2):310-324. PMC8843880, F9

EGCG inhibits breast cancer stem cells by targeting developmental pathways. The natural compound epigallocatechin gallate (EGCG) targets Shh signaling by suppressing GLI1 expression and GLI1 activity, Notch pathway by inhibiting Notch 1 transcription, NF-kB pathway by inhibiting its activity and Wnt signaling by downregulating β-catenin.
